Subunit: F7
Organism: Homo sapiens

Complexes listed under this subunit:
- Coagulation factor VIIa complex: F7 x2 [ComplexPortal, PDB; PMID 28105277, 14755292, 12524220; PDB:5pam, PDB:1dva, PDB:4x8s, PDB:5pb0, PDB:5pae, PDB:4zxx, PDB:5pag, PDB:5paj]
- Factor FVIIa:TF: F7 x2, F3 [ComplexPortal, PDB, SIGNOR; PMID 22652793, 18640965, 24452853, 12524220, 14755292; PDB:8qq6, PDB:1dan, PDB:4z6a, PDB:4zma, PDB:2zp0, PDB:8cn9, PDB:2flb, PDB:2b8o]